Diagrammatic scheme of pathogenesis of inflammatory bowel disease by following pathway of T-Lymphocyte activation
Microparticles as controlled drug delivery carrier for the treatment of ulcerative colitis: A brief review. Nidhi, et al. Saudi Pharm J. 2016 Jul;24(4):458-472. PMC4908146, Figure 2

Candidate Homo sapiens genes, from OCR of the figure and alias matching: IL6, IL10, TNF, IL4
